aliphatic glucosinolate S-oxygenase
EC 1.14.13.237
Class: Oxidoreductases > Acting on paired donors, with incorporation or reduction of molecular oxygen > With NADH or NADPH as one donor, and incorporation of one atom of oxygen into the other donor
Systematic name: omega-(methylsulfanyl)alkyl-glucosinolate,NADPH:oxygen S-oxidoreductase
Also called: omega-(methylthio)alkylglucosinolate S-oxygenase; GS-OX1 (gene name); omega-(methylthio)alkyl-glucosinolate,NADPH:oxygen S-oxidoreductase

## Reaction
- an omega-(methylsulfanyl)alkyl-glucosinolate + NADPH + H+ + O2 = an omega-(methylsulfinyl)alkyl-glucosinolate + NADP+ + H2O

## Reactions in KEGG
- omega-(Methylthio)alkyl-glucosinolate + NADPH + H+ + Oxygen <=> omega-(Methylsulfinyl)alkyl-glucosinolate + NADP+ + H2O (R11804)

## Substrates
- omega-(methylsulfanyl)alkyl-glucosinolate; NADPH; H+; O2

## Products
- omega-(methylsulfinyl)alkyl-glucosinolate; NADP+; H2O

## Comment
- The enzyme is a member of the flavin-dependent monooxygenase (FMO) family (cf. EC 1.14.13.8). The plant Arabidopsis thaliana contains five isoforms. GS-OX1 through GS-OX4 are able to catalyse the S-oxygenation independent of chain length, while GS-OX5 is specific for 8-(methylsulfanyl)octyl glucosinolate.

## Orthologs
- aliphatic glucosinolate S-oxygenase (GS-OX, K22324): Arabidopsis FMO_GS-OX5, FMO_GS-OX2, FMO_GS-OX3, FMO_GS-OX4, FMO_GS-OX1

## History
- EC 1.14.13.237 created 2017

## References
- Hansen BG et al. Identification of a flavin-monooxygenase as the S-oxygenating enzyme in aliphatic glucosinolate biosynthesis in Arabidopsis. Plant J 50:902-10 (2007) PMID:17461789
- Li J et al. Subclade of flavin-monooxygenases involved in aliphatic glucosinolate biosynthesis. Plant Physiol 148:1721-33 (2008) PMID:18799661
